Organism: Homo sapiens
Source: NetPath pathway

Members (73):
1. ACACA, AKT1, ARRB1, ARRB2, BRAF, CACNA1H, CAMK2A, CASP12, CASP3, CASP9, CLTC, CREB1, CRH, CRHBP, CRHR1, CRHR2, CTNNB1, ECE1, ELK1, ERN1, FOS, FOSB, FOSL1, FOSL2, GNA11, GNAI1, GNAI2, GNAO1, GNAQ, GNAS, GNAZ, GNB1, GNB2, GNB3, GNB5, GRK3, GRK6, GSK3B, JUN, JUNB, JUND, MAP2K1, MAP3K5, MAPK1, MAPK14, MAPK3, MAPK8, MAPK9, NCOA2, NFKB1
2. NFKBIA, NR4A1, NR4A2, PARP1, PLCB3, PLCG1, PLCG2, PRKAA2, PRKCA, PRKCB, PRKCD, PRKCI, PRKCQ, PTK2, RAC1, RAP1B, RELA, RHOA, SP1, TBX19, TCF4, TFAP2A, TRIM28

Category: Corticotropin-releasing hormone (CRH)